Pathway: tetrahydrofolate interconversion
Organism: Buchnera aphidicola subsp. Baizongia pistaciae (strain Bp)

Class: One-carbon metabolism

Member: Bifunctional protein FolD, gene folD (bbp_430), UniProt Q89A92, EC 1.5.1.5, 3.5.4.9
  (6R)-5,10-methylene-5,6,7,8-tetrahydrofolate + NADP(+) = (6R)-5,10-methenyltetrahydrofolate + NADPH [RHEA:22812]
  (6R)-5,10-methenyltetrahydrofolate + H2O = (6R)-10-formyltetrahydrofolate + H(+) [RHEA:23700]
  Evidence for the pathway: by sequence model
Member: Serine hydroxymethyltransferase, gene glyA (bbp_268), UniProt P59432, EC 2.1.2.1
  (6R)-5,10-methylene-5,6,7,8-tetrahydrofolate + glycine + H2O = (6S)-5,6,7,8-tetrahydrofolate + L-serine [RHEA:15481]
  Cofactors: pyridoxal 5'-phosphate
  Location: Cytoplasm
  Evidence for the pathway: by sequence model
Member: 5,10-methylenetetrahydrofolate reductase, gene metF (bbp_047), UniProt Q89B13, EC 1.5.1.54
  (6R)-5,10-methylene-5,6,7,8-tetrahydrofolate + NADH + H(+) => (6S)-5-methyl-5,6,7,8-tetrahydrofolate + NAD(+) [RHEA:19821]
  Cofactors: FAD
